LINC01300 (Homo sapiens): relations recorded in Comparative Toxicogenomics Database

LINC01300 is affected by Lactic Acid [PMID 30851411]; benzo[a]pyrene [PMID 27901495]; benzo[e]pyrene [PMID 30157460]; bisphenol A [PMID 31601247]; methapyrilene [PMID 30157460]; prothioconazole [PMID 35048155].